BDH1: pathway-derived functional interactions
Reactome functional interaction network. Organism: Homo sapiens.

BDH1 is acted on by [expression control] HNF4A.
BDH1 is functionally linked, without direction, to [same complex, shared input] CLPP, CLPX.